Pathway figure: Label-Free Imaging of Lipid Droplets in Prostate Cells Using Stimulated Raman Scattering Microscopy and Multivariate Analysis
Paper: Label-Free Imaging of Lipid Droplets in Prostate Cells Using Stimulated Raman Scattering Microscopy and Multivariate Analysis. Ewan W. Hislop, et al. Anal Chem. 2022 Jun 28;94(25):8899-8908. PMC9244870, F1

Caption: Overview of the lipid biosynthesis pathway. (A) Upregulated metabolic processes contribute to cancer growth and proliferation during malignancy. Solid arrows indicate single reaction processes and dotted arrows indicate processes with multiple reactions. αKG, α-ketoglutarate; ACC, acetyl-CoA carboxylase; FAS, fatty acid synthase; glucose 6-P, glucose 6-phosphate; HMG-CoA, 3-hydroxy-3-methyl-glutaryl-coenzyme A; OAA, oxaloacetate; PPP, pentose phosphate pathway; ribose 5-P, ribose 5-phosphate; and SCD, stearoyl-CoA desaturase. (B) Investigating the effect of TOFA in cell lines associated with PCa malignancy by targeting ACC enzyme in DNL and imaging associated phenotypes by SRS. The small-molecule TOFA targets the initial step in the pathway, inhibiting the conversion of acetyl-CoA into malonyl-CoA.
